Pam(3)CSK(4) peptide
Mus musculus, Comparative Toxicogenomics Database, MeSH C508075

Pam(3)CSK(4) peptide results in increased phosphorylation of protein:
- Mapk1, Mapk3, Pla2g5 (PMID 17369491)
- Map3k7, Rela (PMID 38583725)

Pam(3)CSK(4) peptide results in increased expression of protein:
- Csf3, Tnf (PMID 30523158)
- Il12b (PMID 15187114)

Pam(3)CSK(4) peptide results in increased expression of mRNA:
- Il1b, Il6, Tnf (PMID 38583725)

Pam(3)CSK(4) peptide results in increased secretion of protein:
- Il6 (PMID 22037494)
- Tnf (PMID 38583725)

Pam(3)CSK(4) peptide results in decreased expression of protein:
- Nfkbia (PMID 38583725)

Interactions in context:
- LRCH4 protein promotes the reaction [Pam(3)CSK(4) peptide results in increased expression of CSF3 protein] (PMID 30523158)
- Simvastatin promotes the reaction [Pam(3)CSK(4) peptide results in increased expression of IL12B protein] (PMID 15187114)
- flavokawain B inhibits the reaction [Pam(3)CSK(4) peptide results in increased expression of IL1B mRNA] (PMID 38583725)
- flavokawain B inhibits the reaction [Pam(3)CSK(4) peptide results in increased expression of IL6 mRNA] (PMID 38583725)
- flavokawain B inhibits the reaction [Pam(3)CSK(4) peptide results in increased secretion of IL6 protein] (PMID 38583725)
- Methylmercury Compounds inhibits the reaction [Pam(3)CSK(4) peptide results in increased secretion of IL6 protein] (PMID 22037494)
- LRCH4 protein promotes the reaction [Pam(3)CSK(4) peptide results in increased expression of TNF protein] (PMID 30523158)
- flavokawain B inhibits the reaction [Pam(3)CSK(4) peptide results in increased phosphorylation of MAP3K7 protein] (PMID 38583725)
- [U 0126 results in decreased phosphorylation of MAPK1 protein] inhibits the reaction [Pam(3)CSK(4) peptide results in increased metabolism of Eicosanoids] (PMID 17369491)
- [U 0126 results in decreased phosphorylation of MAPK3 protein] inhibits the reaction [Pam(3)CSK(4) peptide results in increased metabolism of Eicosanoids] (PMID 17369491)
- MYD88 protein promotes the reaction [Pam(3)CSK(4) peptide results in increased metabolism of Eicosanoids] (PMID 17369491)
- flavokawain B inhibits the reaction [Pam(3)CSK(4) peptide results in decreased expression of NFKBIA protein] (PMID 38583725)
- PLA2G4A protein promotes the reaction [Pam(3)CSK(4) peptide results in increased metabolism of Eicosanoids] (PMID 17369491)
- PLA2G5 protein promotes the reaction [Pam(3)CSK(4) peptide results in increased metabolism of Eicosanoids] (PMID 17369491)
- flavokawain B inhibits the reaction [Pam(3)CSK(4) peptide results in increased phosphorylation of RELA protein] (PMID 38583725)
- TLR2 protein promotes the reaction [Pam(3)CSK(4) peptide results in increased metabolism of Eicosanoids] (PMID 17369491)
- flavokawain B inhibits the reaction [Pam(3)CSK(4) peptide results in increased expression of TNF mRNA] (PMID 38583725)
- flavokawain B inhibits the reaction [Pam(3)CSK(4) peptide results in increased secretion of TNF protein] (PMID 38583725)
